Relations of Homo sapiens PLCE1 in Recon X, through Pathway Commons
These relations were computed from reaction records, so a cited paper may support only one of the underlying steps.

PLCE1 catalyses a step that follows the step catalysed by CDIPT [PMID 1644792, 2167438, 2425833, 7607669, 7612006, 7633416 and 17 more]; INPP5B [PMID 1644792, 2167438, 7607669, 7612006, 7633416, 7721860 and 20 more]; INPP5E [PMID 1644792, 2167438, 7607669, 7612006, 7633416, 7721860 and 20 more]; OCRL [PMID 1644792, 2167438, 7607669, 7612006, 7633416, 7721860 and 20 more]; PI4K2A [PMID 164238, 1644792, 2167438, 7607669, 7612006, 7633416 and 22 more]; PI4KB [PMID 164238, 1644792, 2167438, 7607669, 7612006, 7633416 and 22 more]; PIP4K2A [PMID 164238, 1333955, 1644792, 2167438, 2538472, 2550068 and 38 more]; PIP4K2B [PMID 164238, 1333955, 1644792, 2167438, 2550068, 2841328 and 37 more]; PIP4K2C [PMID 164238, 1333955, 1644792, 2167438, 2550068, 2841328 and 37 more]; PIP5K1A [PMID 164238, 1333955, 1644792, 2167438, 2170402, 2550068 and 47 more]; PIP5K1B [PMID 164238, 1333955, 1644792, 2167438, 2550068, 2841328 and 47 more]; PIP5K1C [PMID 164238, 1333955, 1644792, 2167438, 2550068, 2841328 and 47 more]; PLD2 [PMID 1644792, 2167438, 3135804, 7607669, 7612006, 7633416 and 17 more]; SYNJ1 [PMID 1644792, 2167438, 7607669, 7612006, 7633416, 7721860 and 20 more]; SYNJ2 [PMID 1644792, 2167438, 7607669, 7612006, 7633416, 7721860 and 20 more].
PLCE1 catalyses a step that precedes the step catalysed by CEPT1 [PMID 1644792, 2167438, 7607669, 7612006, 7633416, 7789993 and 17 more]; CHPT1 [PMID 1644792, 2167438, 7607669, 7612006, 7633416, 7789993 and 16 more]; DGAT1 [PMID 1644792, 2167438, 7607669, 7612006, 7633416, 7789993 and 17 more]; DGAT2 [PMID 1644792, 2167438, 7607669, 7612006, 7633416, 7789993 and 17 more]; DGKA [PMID 1333955, 1644792, 2167438, 2175712, 2550068, 2841328 and 32 more]; DGKB [PMID 1333955, 1644792, 2167438, 2175712, 2550068, 2841328 and 32 more]; DGKD [PMID 1333955, 1644792, 2167438, 2175712, 2550068, 2841328 and 32 more]; DGKG [PMID 1333955, 1644792, 2167438, 2175712, 2550068, 2841328 and 32 more]; DGKH [PMID 1333955, 1644792, 2167438, 2175712, 2550068, 2841328 and 32 more]; DGKI [PMID 1333955, 1644792, 2167438, 2175712, 2550068, 2841328 and 32 more]; DGKQ [PMID 1333955, 1644792, 2167438, 2175712, 2550068, 2841328 and 32 more]; DGKZ [PMID 1333955, 1644792, 2167438, 2175712, 2550068, 2841328 and 32 more]; IMPA1 [PMID 1377913, 1644792, 2167438, 2906139, 7607669, 7612006 and 19 more]; IMPA2 [PMID 1377913, 1644792, 2167438, 2906139, 7607669, 7612006 and 19 more]; INPP1 [PMID 1644792, 2167438, 2906139, 7607669, 7612006, 7633416 and 18 more]; INPP5A [PMID 1333955, 1644792, 1718960, 2167438, 2550068, 2841328 and 44 more]; INPP5B [PMID 1333955, 1644792, 1718960, 2167438, 2550068, 2841328 and 43 more]; INPP5D [PMID 1644792, 2167438, 2906139, 7607669, 7612006, 7633416 and 27 more]; INPP5E [PMID 1644792, 2167438, 2906139, 7607669, 7612006, 7633416 and 27 more]; INPPL1 [PMID 1644792, 2167438, 2906139, 7607669, 7612006, 7633416 and 27 more]; ITPKA [PMID 1333955, 1644792, 1654894, 2167438, 2550068, 2841328 and 33 more]; ITPKC [PMID 1333955, 1644792, 1654894, 2167438, 2550068, 2841328 and 32 more]; LPL [PMID 1644792, 1969408, 2167438, 7607669, 7612006, 7633416 and 17 more]; SELENOI [PMID 1644792, 2167438, 7607669, 7612006, 7633416, 7789993 and 17 more]; SYNJ1 [PMID 1333955, 1644792, 1718960, 2167438, 2550068, 2841328 and 44 more].
PLCE1 controls consumption of 1-phosphatidyl-1D-myo-inositol 4,5-bisphosphate [PMID 1644792, 2167438, 7607669, 7612006, 7633416, 7789993 and 16 more]; 1-phosphatidyl-1D-myo-inositol 4-phosphate(3-) [PMID 1644792, 2167438, 7607669, 7612006, 7633416, 7789993 and 16 more]; 1-phosphatidyl-1D-myo-inositol(1-) [PMID 1644792, 2167438, 7607669, 7612006, 7633416, 7789993 and 16 more].
PLCE1 controls production of 1D-myo-inositol 1,4,5-trisphosphate(6-) [PMID 1333955, 1644792, 2167438, 2550068, 2841328, 7607669 and 28 more]; 1D-myo-inositol 1,4-bisphosphate(4-) [PMID 1644792, 2167438, 7607669, 7612006, 7633416, 7789993 and 16 more]; 1D-myo-inositol 1-phosphate(2-) [PMID 1644792, 2167438, 7607669, 7612006, 7633416, 7789993 and 16 more]; diglyceride [PMID 1644792, 2167438, 7607669, 7612006, 7633416, 7789993 and 16 more].